Regulon: Caur_3587 regulon
Organism: Herpetosiphon aurantiacus ATCC 23779
Source: RegPrecise 3
Regulator type: Transcription factor
Regulation mode: repressor
Size: 5 genes in 2 operons
Method: comparative genomics reconstruction; positions are relative to the first gene's start codon
Regulator family: ArsR
Regulator locus tag: Haur_0112
Regulog: Caur_3587 - Chloroflexia

Regulated operons:
Operon PF07992-MFS
  Sites: ATATTGATTTTTTTCAATCT at -188 (score 5.9); ATATTGAAAATTTTCAATTT at -41 (score 6.3)
  PF07992 (Haur_2824): FAD-dependent pyridine nucleotide-disulphide oxidoreductase
  MFS (Haur_2823): transporter, major facilitator superfamily (MFS)
Operon Caur_3587-PF0583-ubiE
  Site: ATATTGAATTAATTCGATAA at -50 (score 5.5)
  Caur_3587 (Haur_0112): transcriptional regulator, ArsR family
  PF0583 (Haur_0111): GCN5-related N-acetyltransferase (GNAT) domain
  ubiE (Haur_0110): SAM-dependent methyltransferase DSY4148 (UbiE paralog)
